A compound

[Reactions]
  this compound <=> Glycerone phosphate + Acetaldehyde (R12612, EC 4.1.2.62)

Name of this compound: 5-Deoxy-D-ribulose 1-phosphate
KEGG compound C22280
